SynGO synapse annotation of Rac1
Organism: Rattus norvegicus
Type: Gene Ontology causal activity model
Rationale: Fig.4: "Rac1 Is Localized at Inhibitory Synapses and Maintains Surface GABAAR Stability" - "Immunostaining and CLSM of hippocampal neurons transfected with GFP or Rac1-DN revealed a decrease in surface GABAAR cluster area and VGAT area in neurons expressing Rac1-DN compared with control neurons (Figures 4C-4E). In addition, surface biotinylation assays revealed that blocking Rac1 activation with the Rac1-DN caused a decrease in GABAAR surface levels (Figures 4F and 4G)." - "As an alternative approach, we determined if acute short-term inhibition of Rac1 would cause similar effects on GABAAR surface levels. To achieve this, we incubated neurons for 1 hr with the Rac1 inhibitor EHT 1864 (EHT; Shutes et al., 2007), followed by immunocytochemistry and CLSM. Similar to the results with Rac1-DN, analysis of these neurons showed that acute inhibition of Rac1 activity reduced the area of GABAAR and gephyrin clusters (Figures 4H-4J). " The effect of Rac1 on F-actin is not shown directly, but follows from 1) known role of Rac1 in actin organization, and the experiments on GIT1 and Rac1-GEF betaPix. Effect on actin and GABAR localization by GIT1 is shown in Fig.2. 20/01/2021 Dnyanada: Q6RUV5 (RAC1_RAT) was chosen on the basis of the biological system in which the experiment was conducted as the species of the overexpressed Rac1-DN could not be retrieved.. Experimental description: - "Act 1986. Cultures of cortical and hippocampal neurons were prepared from E18 Sprague-Dawley rat embryos as described..." - Species of DN Rac1 was not stated in the paper: "MycRac1 N17 (dominant negative construct) was a gift from Aron Jaffe." Authors were contacted (dd 7/3/2018, [e-mail address]).
Gene products: Rac1

Annotated activities:
1. activity of Rac1 [cell-based assay, confocal microscopy, over expression analysis, pharmacological assay: PMID 25284783]
   part of: postsynaptic actin cytoskeleton organization (occurs in GABA-ergic synapse (part of hippocampal formation)) [PMID 25284783]